an N-acylsphingoid base 1-phosphate (cpd41284) in ModelSEED biochemistry

formula C4H6NO6PR2, charge -2; SMILES *C(=O)N[C@@H](COP(=O)([O-])[O-])[C@@H](*)O

Synonyms: N-acylsphingoid base 1-phosphate(2-)

ChEBI 84404

Formed in:
- an N-acylsphingoid base 1-phosphate [inside] <=> an N-acylsphingoid base 1-phosphate [outside] (rxn52946)
Consumed in:
- H2O + an N-acylsphingoid base 1-phosphate <=> Phosphate + an N-acyl-sphingoid base (rxn53036)